Organisms with evidence: Arabidopsis thaliana
Source: PlantCyc 17.0

Reactions in order:
1. L-hexahomomethionine + 2 dioxygen + 2 reduced [NADPH-hemoprotein reductase] => 3 H2O + CO2 + 2 oxidized [NADPH-hemoprotein reductase] + (E)-9-(methylsulfanyl)nonanal oxime (EC 1.14.14.42)
   enzyme: CYP79F2 hexahomomethionine monooxygenase [Arabidopsis thaliana], encoded by AT1G16400; located in endoplasmic reticulum; evidence: PMID 12609033. Note: Both CYP79F1 and CYP79F2 are involved in methionine-derived aliphatic glucosinolates biosynthesis. CYP79F1 can metabolize homo, di, tri, tetra, penta, and hexahomomethionine to their corresponding aldoximes, and has higher substrate specificity for di or trihomomethionine. CYP79F2, on the other hand, can only metabolize penta and hexahomomethionine. CYP79F1 knockout plants lack short-chain aliphatic glucosinolates, whereas, CYP79F2 knockouts have reduced level of long-chain aliphatic glucosinolates but unchanged level of short chain glucosinolates. CYP79F1 is highly expressed in rosette, stem and silique. CYP79F2 is highly expressed in root.
   enzyme: CYP79F1 hexahomomethionine monooxygenase [Arabidopsis thaliana], gene not recorded (protein CYP79F1 monooxygenase); located in endoplasmic reticulum; evidence: PMID 12609033, 11133994. Note: Both CYP79F1 and CYP79F2 are involved in methionine-derived aliphatic glucosinolates biosynthesis. CYP79F1 can metabolize homo, di, tri, tetra, penta, and hexahomomethionine to their corresponding aldoximes, and has higher substrate specificity for di or trihomomethionine. CYP79F2, on the other hand, can only metabolize penta and hexahomomethionine. CYP79F1 knockout plants lack short-chain aliphatic glucosinolates, whereas, CYP79F2 knockouts have reduced level of long-chain aliphatic glucosinolates but unchanged level of short chain glucosinolates. CYP79F1 is highly expressed in rosette, stem and silique. CYP79F2 is highly expressed in root.
2. (E)-9-(methylsulfanyl)nonanal oxime + dioxygen + a reduced [NADPH-hemoprotein reductase] => 1-(methylsulfanyl)-9-aci-nitrononane + an oxidized [NADPH-hemoprotein reductase] + H2O
   no enzyme is linked to this step in the database
3. 1-(methylsulfanyl)-9-aci-nitrononane + glutathione => (Z)-1-(glutathion-S-yl)-N-hydroxy-ω-(methylsulfanyl)nonan-1-imine + H2O (spontaneous)
4. (Z)-1-(glutathion-S-yl)-N-hydroxy-ω-(methylsulfanyl)nonan-1-imine + H2O => (Z)-1-(L-cysteinylglycin-S-yl)-N-hydroxy-ω-(methylsulfanyl)nonan-1-imine + L-glutamate (EC 3.4.19.16)
   no enzyme is linked to this step in the database
5. (Z)-1-(L-cysteinylglycin-S-yl)-N-hydroxy-ω-(methylsulfanyl)nonan-1-imine + H2O => (Z)-1-(L-cystein-S-yl)-N-hydroxy-ω-(methylsulfanyl)nonan-1-imine + glycine (EC 3.4.13.23)
   no enzyme is linked to this step in the database
6. (Z)-1-(L-cystein-S-yl)-N-hydroxy-ω-(methylsulfanyl)nonan-1-imine + H2O => (Z)-ω-(methylsulfanyl)nonyl-thiohydroximate + pyruvate + ammonium (EC 4.4.1.13)
   enzyme: alkylthiohydroximate C-S lyase [Arabidopsis thaliana], encoded by AT2G20610; evidence: PMID 14871316. Note: Three lines of evidence were shown to indicate SUR1 is a C-S lyase in glucosinolate biosynthesis: 1) in vivo feeding experiment to the SUR1 mutant plant with p-hydroxyphenylacetaldoxime accumulated the expected C-S lyase substrate S-(p-hydroxyphenylacetohydroximoyl)-L-cysteine; 2) the SUR1 mutant accumulates much less of all glucosinolates measured, compared with the wild type plants, including methionine-, tryptophan- and phenylalanine-derived glucosinolates. It indicates that SUR1 is involved in the C-S lyase step for all glucosinolate biosynthesis; 3) the enzyme activity was further confirmed with the recombinant protein in E. coli, with a commonly used C-S lyase substrate djenkolic acid.
7. (Z)-1-(L-cysteinylglycin-S-yl)-N-hydroxy-ω-(methylsulfanyl)nonan-1-imine + H2O => (Z)-ω-(methylsulfanyl)nonyl-thiohydroximate + L-seryl-glycine (EC 4.4.1)
   enzyme: alkylthiohydroximate C-S lyase [Arabidopsis thaliana], encoded by AT2G20610; evidence: PMID 14871316. Note: Three lines of evidence were shown to indicate SUR1 is a C-S lyase in glucosinolate biosynthesis: 1) in vivo feeding experiment to the SUR1 mutant plant with p-hydroxyphenylacetaldoxime accumulated the expected C-S lyase substrate S-(p-hydroxyphenylacetohydroximoyl)-L-cysteine; 2) the SUR1 mutant accumulates much less of all glucosinolates measured, compared with the wild type plants, including methionine-, tryptophan- and phenylalanine-derived glucosinolates. It indicates that SUR1 is involved in the C-S lyase step for all glucosinolate biosynthesis; 3) the enzyme activity was further confirmed with the recombinant protein in E. coli, with a commonly used C-S lyase substrate djenkolic acid.
   follows step 4
8. UDP-α-D-glucose + (Z)-ω-(methylsulfanyl)nonyl-thiohydroximate => H+ + 8-(methylsulfanyl)octyl-desulfoglucosinolate + UDP (EC 2.4.1.195)
   enzyme: UDP-glucose:thiohydroximate S-glucosyltransferase [Arabidopsis thaliana], encoded by AT1G24100; evidence: PMID 15584955. Note: The recombinant enzyme was in vitro assayed with the commercially available substrate phenylacetothiohydroximate. And the product was confirmed as the expected desulfobenzylglucosinolate. UGT74B1 does not act with IAA, or salicylic acid. The UGT74B1 mutant accumulates less than half of all glucosinolates measured, compared with the wild type plants, including methionine-, tryptophan- and phenylalanine-derived glucosinolates. It indicates that UGT74B1 is involved in the glucosylation step for all glucosinolate biosynthesis.
   follows step 6
9. 8-(methylsulfanyl)octyl-desulfoglucosinolate + 3'-phosphoadenylyl-sulfate => adenosine 3',5'-bisphosphate + H+ + 8-(methylsulfanyl)octyl-glucosinolate (EC 2.8.2.38)
   enzyme: 8-methylthiooctyldesulfoglucosinolate sulfotransferase [Arabidopsis thaliana], encoded by AtSOT18 (AT1G74090); located in cytoplasm; evidence: PMID 15358770, 16367753, 19077143. Note: Three sulfotransferases have been identified to specifically catalyze the sulfo transferring reaction involved in glucosinolate biosynthesis. Substrate specificity varies among the three genes in the same ecotype (C24) and between ecotypes (C24 versus Col). AtSOT16 (C24) has broad substrate specificities. Tryptophan and phenylalanine-derived desulfoglucosinolates (desulfoGS) are the best substrates. Also accepts methionine-derived desulfoGS of chain length C3, C4, C5, C6, C7 and C8, although at much lower activities. AtSOT17 (C24) has narrow substrate specificities. Does not act upon tryptophan-derived desulfoGS. Phenylalanine-derived benzyldesulfoglucosinolate is the best substrate. Also accepts methionine derived desulfoGS but has a strong preference for longer side chains, C6, C7 and C8. AtSOT18 (C24) also has narrow substrate specificities. Does not act upon tryptophan-derived desulfoGS. Accepts phenylalanine-derived desulfoGS. Also accepts methionine derived desulfoGS but has a strong preference of longer side chains, C6, C7 and C8. AtSOT18 (Col) has broad substrate specificities with trytophan, phenylalanine and methionine-derived desulfoGS. Here the enzyme data of AtSOT18 came from the Col ecotype.
   enzyme: 8-methylthiooctyldesulfoglucosinolate sulfotransferase [Arabidopsis thaliana], encoded by AtSOT16 (AT1G74100); located in cytoplasm; evidence: PMID 15358770, 16367753, 19077143. Note: Three sulfotransferases have been identified to specifically catalyze the sulfo transferring reaction involved in glucosinolate biosynthesis. Substrate specificity varies among the three genes in the same ecotype (C24) and between ecotypes (C24 versus Col). AtSOT16 (C24) has broad substrate specificities. Tryptophan and phenylalanine-derived desulfoglucosinolates (desulfoGS) are the best substrates. Also accepts methionine-derived desulfoGS of chain length C3, C4, C5, C6, C7 and C8, although at much lower activities. AtSOT17 (C24) has narrow substrate specificities. Does not act upon tryptophan-derived desulfoGS. Phenylalanine-derived benzyldesulfoglucosinolate is the best substrate. Also accepts methionine derived desulfoGS but has a strong preference for longer side chains, C6, C7 and C8. AtSOT18 (C24) also has narrow substrate specificities. Does not act upon tryptophan-derived desulfoGS. Accepts phenylalanine-derived desulfoGS. Also accepts methionine derived desulfoGS but has a strong preference of longer side chains, C6, C7 and C8. AtSOT18 (Col) has broad substrate specificities with trytophan, phenylalanine and methionine-derived desulfoGS. Here, the enzyme data of AtSOT16 came from the C24 ecotype.
   enzyme: 8-methylthiooctyldesulfoglucosinolate sulfotransferase [Arabidopsis thaliana], encoded by AtSOT17 (AT1G18590); located in cytoplasm; evidence: PMID 15358770, 16367753, 19077143. Note: Three sulfotransferases have been identified to specifically catalyze the sulfo transferring reaction involved in glucosinolate biosynthesis. Substrate specificity varies among the three genes in the same ecotype (C24) and between ecotypes (C24 versus Col). AtSOT16 (C24) has broad substrate specificities. Tryptophan and phenylalanine-derived desulfoglucosinolates (desulfoGS) are the best substrates. Also accepts methionine-derived desulfoGS of chain length C3, C4, C5, C6, C7 and C8, although at much lower activities. AtSOT17 (C24) has narrow substrate specificities. Does not act upon tryptophan-derived desulfoGS. Phenylalanine-derived benzyldesulfoglucosinolate is the best substrate. Also accepts methionine derived desulfoGS but has a strong preference for longer side chains, C6, C7 and C8. AtSOT18 (C24) also has narrow substrate specificities. Does not act upon tryptophan-derived desulfoGS. Accepts phenylalanine-derived desulfoGS. Also accepts methionine derived desulfoGS but has a strong preference of longer side chains, C6, C7 and C8. AtSOT18 (Col) has broad substrate specificities with trytophan, phenylalanine and methionine-derived desulfoGS. Here the enzyme data of ATSOT17 came from the C24 ecotype.
10. 8-(methylsulfanyl)octyl-glucosinolate + dioxygen + NADPH + H+ => 8-(methylsulfinyl)octyl-glucosinolate + H2O + NADP+ (EC 1.14.13.237)
   enzyme: 8-methylthiooctylglucosinolate S-oxygenase [Arabidopsis thaliana], encoded by GS-OX4 (AT1G62570), GS-OX5 (AT1G12140); evidence: PMID 18799661
   enzyme: 8-methylthiooctylglucosinolate S-oxygenase [Arabidopsis thaliana], encoded by GS-OX3 (AT1G62560), GS-OX1 (AT1G65860), GS-OX2 (AT1G62540)

Genes (11): AT1G16400, AT2G20610, AT1G24100, AtSOT18, AtSOT16, AtSOT17, GS-OX4, GS-OX3, GS-OX1, GS-OX2, GS-OX5

The pathway described above is: glucosinolate biosynthesis from hexahomomethionine

Identifier: PWYQT-4475
Pathway class: Glucosinolate Biosynthesis
Linked pathways: 10-(methylsulfanyl)-2-oxodecanoate -> aliphatic glucosinolate biosynthesis, side chain elongation cycle
Expected taxonomic range: Brassicales
References: PMID 19483696, 20303821, 18799661

Summary:
Glucosinolates are nitrogen and sulfur containing secondary metabolites found mainly in the order Capparales, which includes crop plants such as oilseed rape, and the model plant Arabidopsis of the Brassicaceae family. Glucosinolates play an important role in plant defense. They also give the typical sharp taste and odor to many members of the Brassicaceae family such as mustard. Glucosinolates are derived from amino acids including methionine, phenylalanine and tyrosine, or tryptophan and are grouped into aliphatic, aromatic, and indolic glucosinolates, respectively. Most of our knowledge on glucosinolate metabolism came from studies in Arabidopsis. Arabidopsis accumulates over 30 different glucosinolates, of which the majority are aliphatic glucosinolates derived from chain elongated methionine (range from homomethionine to hexahomomethionine) (compare aliphatic glucosinolate biosynthesis, side chain elongation cycle). The profile of these glucosinolates varies a lot among Arabidopsis ecotypes, a result of allelic variation of the genes involved in glucosinolate biosynthesis. The conversion of aldoxime to thiohydroximate in glucosinolate biosynthesis involves the incorporation of reduced sulfur. Cysteine was previously suggested to be the sulfur-donor. Recent evidence indicates, however, glutathione is more likely to be the sulfur-donating molecule [PMID 19483696].
